Gabrb2 (MGI:MGI:95620)
GO-CAM causal activity model. Organism: Mus musculus.

Annotated activities:
- Gabrb2 has protein binding; input Ppp3ca [physical interaction: PMID 12574411]